Organism: Homo sapiens

Receptors in cell-cell communication lists:
- LAG3 (Lymphocyte activation gene 3 protein): listed by ICELLNET v2; Checkpoint: Lag3; PMID 26927206, 22437870

Ligand: HLA-DRB9